Pathway figure: Targeting the p53 Pathway in CLL: State of the Art and Future Perspectives
Paper: Targeting the p53 Pathway in CLL: State of the Art and Future Perspectives. Marwan Kwok, et al. Cancers (Basel). 2021 Sep;13(18):4681. PMC8468925, F2

Caption: Strategies to restore the tumor-suppressive function of mutant p53. Wild-type p53 regulates the transcription of proapoptotic genes. In response to DNA damage, mutant p53 fails to activate proapoptotic genes. p53-independent ATM-dependent transcription leads to the activation of strong prosurvival signals. This effect can be counteracted by CDK inhibitors that suppress RNA polymerase II function. Other strategies to restore normal p53 function involve altering the configuration of mutant p53 by PRIMA-1 and APR-246, as well as its proteasomal degradation facilitated by HSP90 inhibition.
